# mmu-miR-28b

Organism: Mus musculus
Source: miRTarBase
Content: experimentally tested microRNA to target interactions; genes are those of the organism named

Weak evidence from HITS-CLIP, PMID 19536157 (1):
Tns4

Weak evidence from HITS-CLIP, PMID 21258322 (7):
- Slx1b (structure-specific endonuclease subunit SLX1B)
- Ccdc78 (coiled-coil domain containing 78)
- Tars2 (threonyl-tRNA synthetase 2, mitochondrial (putative))
- Timm17b (translocase of inner mitochondrial membrane 17b)
- Slc7a2 (solute carrier family 7 (cationic amino acid transporter, y+ system), member 2)
- Tmppe (transmembrane protein with metallophosphoesterase domain)
- Prss43 (serine protease 43)

Weak evidence from HITS-CLIP, PMID 23142080 (2):
Nr3c1, Pld5
